Organism: Homo sapiens

Regulation collected from pathway and interaction resources:
1. Binding partners, no direction known: FEZ1 [HPRD, SPIKE; PMID 16169070, 17145710]; ZBTB16 [HPRD, SPIKE; PMID 16169070]

Intercellular roles and location: intracellular, transmembrane

Target: DNAAF5
Identifier: Q86Y56
Protein name: Dynein axonemal assembly factor 5